Curated chemical-gene interactions, Comparative Toxicogenomics Database
Organism: Ovis aries

The compound results in decreased activity of protein:
- PTGS1 (PMID 12538810)

Interactions in context:
- the compound inhibits the reaction [PTGS1 protein results in increased metabolism of Arachidonic Acid] (PMID 12538810)

Compound: 2-methoxybenzoic acid (MeSH C081914)
